A drug

## Properties
- Formula: C18H21NO4. HCl
- Exact mass: 351.1237
- Mol weight: 351.82

## Efficacy
- Antiobesity (veterinary), beta3-Adrenergic receptor agonist

## Targets
- ADRB3

## Pathways of the targets
- Calcium signaling pathway (hsa04020)
- Neuroactive ligand-receptor interaction (hsa04080)
- Regulation of lipolysis in adipocytes (hsa04923)

## Interactions
- Drug interaction

## Class
- Cardiovascular agent
- DG01456  Adrenergic receptor agonist
- DG01455  beta-Adrenergic receptor agonist
- DG01453  beta3-Adrenergic receptor agonist
- Gastrointestinal agent
- DG01705  Anoretic
- DG01704  Phenethylamine anorexic

This drug is Talibegron hydrochloride (USAN).
KEGG drug D02702

## Classification
- Drug groups > Cardiovascular agent > DG01456  Adrenergic receptor agonist > DG01455  beta-Adrenergic receptor agonist > DG01453  beta3-Adrenergic receptor agonist
- Drug groups > Gastrointestinal agent > DG01705  Anoretic > DG01704  Phenethylamine anorexic
- Target-based classification of drugs > G Protein-coupled receptors > Rhodopsin family > Adrenaline > ADRB3

## Comment
- Treatment of obesity in dogs and cats

## Cross-references
- CAS: 178600-17-4
- PubChem: 17396869
- LigandBox: D02702
